Protein: PPARD (peroxisome proliferator activated receptor delta)
Species: Sus scrofa
Database: PhosphoSitePlus regulatory sites
Protein type: DNA-binding; Nuclear receptor
UniProt: A9XAM2

Modified sites with a known effect (3):
- K16 ubiquitylation: PEVREEEkKKEVAEA | process: transcription, induced | PMID 24058710
- K17 ubiquitylation: EVREEEKkKEVAEAE | process: transcription, induced | PMID 24058710
- K18 ubiquitylation: VREEEKKkEVAEAEG | process: transcription, induced | PMID 24058710
